Relations of Homo sapiens SYNJ2-IT1 in Comparative Toxicogenomics Database, through Pathway Commons

SYNJ2-IT1 is affected by Lactic Acid [PMID 30851411].